2-iodophenyl-(1-(1-methylpiperidin-2-ylmethyl)-1H-indol-3-yl)methanone
Homo sapiens, Comparative Toxicogenomics Database, MeSH C505559

2-iodophenyl-(1-(1-methylpiperidin-2-ylmethyl)-1H-indol-3-yl)methanone results in increased activity of protein:
- CNR1, CNR2 (PMID 29113898)

Interactions in context:
- 2-iodophenyl-(1-(1-methylpiperidin-2-ylmethyl)-1H-indol-3-yl)methanone binds to and results in increased activity of CNR1 protein (PMID 16438957)
- 2-iodophenyl-(1-(1-methylpiperidin-2-ylmethyl)-1H-indol-3-yl)methanone inhibits the reaction [3-(2-hydroxy-4-(1,1-dimethylheptyl)phenyl)-4-(3-hydroxypropyl)cyclohexanol binds to CNR1 protein] (PMID 29113898)
- 2-iodophenyl-(1-(1-methylpiperidin-2-ylmethyl)-1H-indol-3-yl)methanone inhibits the reaction [3-(2-hydroxy-4-(1,1-dimethylheptyl)phenyl)-4-(3-hydroxypropyl)cyclohexanol binds to CNR2 protein] (PMID 29113898)
